MNXR156750: Iron III chelated carboxymycobactin T R8 carbon final carbon is carboxyl group exchange

Reaction: Iron(III) chelated carboxymycobactin T (R=8 carbon, final carbon is carboxyl group) (MNXM11903) [side 1] = Iron(III) chelated carboxymycobactin T (R=8 carbon, final carbon is carboxyl group) (MNXM11903) [side 2]
Mass and charge balanced. Transport between compartments.

The same reaction in each source database:
- BiGG EX_fcmcbtt_e (Iron III chelated carboxymycobactin T R8 carbon final carbon is carboxyl group exchange): Iron(III) chelated carboxymycobactin T (R=8 carbon, final carbon is carboxyl group) [model boundary] = Iron(III) chelated carboxymycobactin T (R=8 carbon, final carbon is carboxyl group) [extracellular]
